Type: small molecule
Organism: Homo sapiens

Curated causal relations that act on it:
- GLUL (Glutamine synthetase) up-regulates the quantity of [this small molecule] by chemical modification.
  Evidence (PMID 30158707; Homo sapiens): Glutamine synthetase, encoded by the gene GLUL, is an enzyme that converts glutamate and ammonia to glutamine. certain cell types express glutamine synthetase (GS; also called glutamate-ammonia ligase; GLUL), the enzyme capable of de novo glutamine production from glutamate and ammonia in an ATP and Mg2+/Mn2+ requiring reaction.
- L-glutamate(1-) (small molecule) up-regulates the quantity of [this small molecule] as its precursor.
  Evidence (PMID 30158707; Homo sapiens): Glutamine synthetase, encoded by the gene GLUL, is an enzyme that converts glutamate and ammonia to glutamine. certain cell types express glutamine synthetase (GS; also called glutamate-ammonia ligase; GLUL), the enzyme capable of de novo glutamine production from glutamate and ammonia in an ATP and Mg2+/Mn2+ requiring reaction.
- ammonium (small molecule) up-regulates the quantity of [this small molecule] as its precursor.
  Evidence (PMID 30158707; Homo sapiens): Glutamine synthetase, encoded by the gene GLUL, is an enzyme that converts glutamate and ammonia to glutamine. certain cell types express glutamine synthetase (GS; also called glutamate-ammonia ligase; GLUL), the enzyme capable of de novo glutamine production from glutamate and ammonia in an ATP and Mg2+/Mn2+ requiring reaction.
- SLC1A5 (Neutral amino acid transporter B(0)) up-regulates the quantity of [this small molecule] by relocalization.
  Evidence (PMID 26724577; Homo sapiens): Fourteen of them [[SLC transporters] , capable of transporting glutamine across the plasma membrane, are found in four families: SLC1, SLC6, SLC7, and SLC38. However, it is generally thought that the members of the SLC38 family are the principal transporters for glutamine.
- SLC38A1 (Sodium-coupled neutral amino acid symporter 1) up-regulates the quantity of [this small molecule] by relocalization.
  Evidence (PMID 26724577; Homo sapiens): Fourteen of them [[SLC transporters] , capable of transporting glutamine across the plasma membrane, are found in four families: SLC1, SLC6, SLC7, and SLC38. However, it is generally thought that the members of the SLC38 family are the principal transporters for glutamine.
- SLC38A2 (Sodium-coupled neutral amino acid symporter 2) up-regulates the quantity of [this small molecule] by relocalization.
  Evidence (PMID 26724577; Homo sapiens): Fourteen of them [[SLC transporters] , capable of transporting glutamine across the plasma membrane, are found in four families: SLC1, SLC6, SLC7, and SLC38. However, it is generally thought that the members of the SLC38 family are the principal transporters for glutamine.
- ASNS (Asparagine synthetase [glutamine-hydrolyzing]) down-regulates the quantity of [this small molecule] by chemical modification.
  Evidence (PMID 29084849; Homo sapiens): Asparagine synthetase (ASNS) converts aspartate and glutamine to asparagine and glutamate in an ATP-dependent reaction. ASNS is present in most, if not all, mammalian organs, but varies widely in basal expression. Human ASNS activity is highly responsive to cellular stress, primarily by increased transcription from a single gene located on chromosome 7.
- CAD (Multifunctional protein CAD) down-regulates the quantity of [this small molecule] by chemical modification.
  Evidence (PMID 28552578; Homo sapiens): CAD is a 243 kDa polypeptide formed by the fusion of four enzymatic domains that initiate the de novo biosynthesis of pyrimidine nucleotides . The first two domains, glutaminase (GLN) and carbamoyl phosphate synthetase (CPS-II), initiate the pathway, catalyzing the formation of carbamoyl phosphate (CP) from bicarbonate, glutamine, and two ATP molecules. Next, the labile CP is partially channeled to the C-terminal aspartate transcarbamoylase (ATC) domain where it reacts with aspartate to form carbamoyl aspartate. Then, carbamoyl aspartate is condensated to dihydroorotate, the cyclic precursor of the pyrimidine ring, by the dihydroorotase (DHO), a Zn metalloenzyme fused between CPS and ATC domains.
- GFPT1 (Glutamine--fructose-6-phosphate aminotransferase [isomerizing] 1) down-regulates the quantity of [this small molecule] by chemical modification.
  Evidence (PMID 21310273; Homo sapiens): GFPT1 catalyzes the transfer of an amino group from glutamine onto fructose-6-phosphate, yielding glucosamine-6-phosphate (GlcN-6-P) and glutamate. This transamidase reaction has been identified as the first and rate-limiting step of the hexosamine biosynthesis pathway, which is the obligatory source of essential amino sugars for the synthesis of glycoproteins, glycolipids, and proteoglycans
- GLS (Glutaminase kidney isoform, mitochondrial) down-regulates the quantity of [this small molecule] by chemical modification.
  Evidence (PMID 22049910; Homo sapiens): Glutaminase (GLS1/2) catalyzes the conversion of L-glutamine to L-glutamate and ammonia.
- GMPS (GMP synthase [glutamine-hydrolyzing]) down-regulates the quantity of [this small molecule] by chemical modification.
  Evidence (PMID 6698284; Homo sapiens): The de novo synthesis of guanosine monophosphate (GMP) involves the oxidation of inosine monophosphate (IMP) to xanthosine monophosphate (XMP) followed by amination to GMP. This latter reaction is catalyzed by GMP synthetase. (XMP: I.-glutamine amidoligase (AMP) EC 6.3.5.2).
- PFAS (Phosphoribosylformylglycinamidine synthase) down-regulates the quantity of [this small molecule] by chemical modification.
  Evidence (PMID 33179964; Homo sapiens): The first two reactions catalyzed by TGART are sequential and produce FGAR, which is then acted upon by the third enzyme in the pathway, formylglycinamidine synthase (PFAS/FGAMS).The transferred ammonia is then used to convert FGAR to FGAM. The FGAMS protein exhibits interesting biophys ical properties and will be covered later in this review. The FGAM produced by FGAMS is then converted into AIR by the AIRS domain of TGART, resulting in a five membered ring closure.
- PPAT (Amidophosphoribosyltransferase) down-regulates the quantity of [this small molecule] by chemical modification.
  Evidence (PMID 8106516; Homo sapiens): Two Genes for de Novo Purine Nucleotide Synthesis on Human Chromosome 4 Are Closely Linked and Divergently Transcribed"

Regulated entity: L-glutamine zwitterion
Identifier: CHEBI:58359